Relations of Homo sapiens FKBP6 in HumanCyc, through Pathway Commons
Pathway Commons derived these pairs by rule from the database's reactions. Any PMIDs belong to those reactions, and may not test the pair.

FKBP6 controls consumption of peptidylproline (omega=180).
FKBP6 controls production of peptidylproline (omega=0).